# PR:B2RWS6

Organism: Mus musculus
Source: iPTMnet
Note: the organism is that of the substrates

Substrates (acetylation sites) (1):
- Mef2c (myocyte enhancer factor 2C): K4 (PRO); PMID 18086704
